MNXR175892: thymine-DNA glycosylase

Reaction: a DNA containing a mismatch (MNXM11424) + H2O (WATER) = Thymine (MNXM1369303) + DNA-containing-abasic-Sites (MNXM738921)
Not balanced or not checked.
Compounds:
- a DNA containing a mismatch (MNXM11424; metacycM:DNA-with-mismatch)
- H2O (WATER; mnx:WATER), H2O, charge 0, SMILES [H]O[H]
- Thymine (MNXM1369303; seedM:cpd00151), C5H6N2O2, charge 0, SMILES CC1C=NC(=O)NC1=O
- DNA-containing-abasic-Sites (MNXM738921; seedM:cpd26908), C15H22O20P4*4, charge -4, SMILES [*]OP(=O)([O-])OC[C@H]1O[C@@H]([*])C[C@@H]1OP(=O)([O-])OC[C@H]1O[C@@H](O)C[C@@H]1OP(=O)([O-])OC[C@H]1O[C@@H]([*])C[C@@H]1OP(=O)([O-])O[*]
EC numbers: 3.2.2.29 (thymine-DNA glycosylase)

The same reaction in each source database:
- ModelSEED rxn21351 (thymine-DNA glycosylase; G/T glycosylase; G:T mismatch-specific thymine DNA-glycosylase; RXN-11049.c; T:G mismatch-specific thymidine-DNA glycosylase; TDG; hTDG; hsTDG; mismatch-specific thymine-DNA N-glycosylase; mismatch-specific thymine-DNA glycosylase; thymine DNA glycosylase; thymine-DNA deoxyribohydrolase (thymine-releasing); uracil/thymine DNA glycosylase): H2O + DNA-with-mismatch = Thymine + DNA-containing-abasic-Sites
